Organism: Homo sapiens
Source: PhosphoSitePlus regulatory sites

Modified sites with a known effect (7):
- Y559 phosphorylation: GRTARGSyGYIKTTA | domain SH3_2 | process: cell motility, altered; cell adhesion, altered | note: promotes adhesion to fibronectin; promotes cell migration | PMID 20661443
- Y571 phosphorylation: TTAVEIDyDSLKLKK | function: molecular association, regulation; intracellular localization; phosphorylation | process: cell motility, induced; cell motility, altered; transcription, induced | protein binding: ZAP70 (induced) | note: after CXCR4 stimulation; induces STAT3 phosphorylation; promotes cell migration | PMID 20661443; 26246585; 33431658
- Y595 phosphorylation: IEDDQEVyDDVAEQD | function: molecular association, regulation; intracellular localization | process: cell adhesion, induced; cell motility, altered; cytoskeletal reorganization; cell adhesion, altered | protein binding: SLP76 (induced); NCK1 (induced); NCK2 (induced) | note: involved in T cells activation | PMID 10570256; 20661443; 23979596; 24769494; 30305305
- Y651 phosphorylation: LDMGDEVyDDVDTSD | function: molecular association, regulation | process: cell adhesion, induced; cell motility, altered; cell adhesion, altered | protein binding: SLP76 (induced); NCK1 (induced); NCK2 (induced) | PMID 10570256; 20661443; 23979596; 24769494
- Y755 phosphorylation: CRNEEGKyGYVLRSY | domain hSH3 | process: cell motility, altered; cell adhesion, altered | note: promotes adhesion to ICAM-1; promotes cell migration | PMID 20661443
- Y771 phosphorylation: ADNDGEIyDDIADGC | domain hSH3 | function: molecular association, regulation | process: cell adhesion, induced; cell motility, altered; cell adhesion, altered | protein binding: SLP76 (induced) | PMID 20661443; 23979596
- Y780 phosphorylation: DIADGCIyDND____ | domain hSH3 | process: cell adhesion, altered | note: promotes adhesion to ICAM-1 | PMID 20661443

Protein: FYB1 (FYN binding protein 1)
Protein type: Adaptor/scaffold
UniProt: O15117
